Organism: Escherichia coli K-12 MG1655
General function: plasma membrane

Gene Ontology:
Function: integral component of membrane; plasma membrane

Protein: Inner membrane protein YqaA (yqaA, b2689, UniProt P0ADR0)